SEC1P (Homo sapiens): relations recorded in Comparative Toxicogenomics Database

SEC1P is affected by triclosan [PMID 30510588]; valproic acid [PMID 25979313, 29154799].